A glycan

[Properties]
- Mass: 1114
- Composition: (Gal)2 (GlcNAc)3 (Man)1

This glycan is (Gal)2 (GlcNAc)3 (Man)1.
KEGG glycan G06194

[Cross-references]
- CCSD
- GlyTouCan: G55698QY
- JCGGDB: JCGG-STR012255
